# Sharpin-Shank1 complex

Organism: Rattus norvegicus
Source: CORUM
Cell line: brain
Purification: coimmunoprecipitation
Reference: PMID 11178875

Subunits (2):
- Shank1 (SH3 and multiple ankyrin repeat domains 1): SH3 and multiple ankyrin repeat domains protein 1
- Sharpin (SHANK-associated RH domain interactor): Sharpin

Functions: intracellular signal transduction
